MNXR161680: Phospholipid: diacylglycerol acyltransferase (14:0/20:5(5Z,8Z,11Z,14Z,17Z)/18:2(9Z,12Z))

Reaction: 1,2-Diacyl-sn-glycerol(14:0/20:5(5Z,8Z,11Z,14Z,17Z)) + Phosphatidylcholine(18:2(9Z,12Z)/18:2(9Z,12Z)) = 1-18:2(9Z,12Z)-2-lysophosphatidylcholine + Triacylglycerol (14:0/20:5(5Z,8Z,11Z,14Z,17Z)/18:2(9Z,12Z))
Not balanced or not checked.
Compounds:
- 1,2-Diacyl-sn-glycerol(14:0/20:5(5Z,8Z,11Z,14Z,17Z)) (MNXM1091508; biggM:12dgr140205n3)
- Phosphatidylcholine(18:2(9Z,12Z)/18:2(9Z,12Z)) (MNXM1093777; biggM:pc182_9_12)
- 1-18:2(9Z,12Z)-2-lysophosphatidylcholine (MNXM1091653; biggM:1agpc182)
- Triacylglycerol (14:0/20:5(5Z,8Z,11Z,14Z,17Z)/18:2(9Z,12Z)) (MNXM1094166; biggM:tag140205n3182n6)

The same reaction in each source database:
- BiGG PLDAGAT_MYRS_EPA_LNA_PC_5_c (Phospholipid: diacylglycerol acyltransferase (14:0/20:5(5Z,8Z,11Z,14Z,17Z)/18:2(9Z,12Z))): 1-18:2(9Z,12Z)-2-lysophosphatidylcholine + Triacylglycerol (14:0/20:5(5Z,8Z,11Z,14Z,17Z)/18:2(9Z,12Z)) = 1,2-Diacyl-sn-glycerol(14:0/20:5(5Z,8Z,11Z,14Z,17Z)) + Phosphatidylcholine(18:2(9Z,12Z)/18:2(9Z,12Z))
